Pathway figure: Role of Tim-3 in breast cancer
Paper: Tim-3 promotes cell aggressiveness and paclitaxel resistance through NF-κB/STAT3 signalling pathway in breast cancer cells. Yizi Cong, et al. Chin J Cancer Res. 2020 Oct 31;32(5):564-579. PMC7666787, F7
Possible Homo sapiens genes, matched automatically to the figure's text: STAT3, CCND1, VEGFA, MMP1, VEGFB
Possible Mus musculus genes, matched automatically to the figure's text: Stat3, Ccnd1, Vegfa, Vegfb

Caption: Schematic illustration of role of Tim-3 in breast cancer. Upregulation of Tim-3 not only promotes cell proliferation, migration and invasion, but also disrupts cell-cell tight junction, increases angiogenesis of endothelial cells and paclitaxel-resistance. Tim-3 functions in breast cancer cells by activating NF-κB/STAT3 pathway and downstream target genes. Tim-3, T-cell immunoglobulin and mucin-domain containing molecule-3; IL-6, interleukin 6; ZO, zona occludens; VEGF, vascular endothelial growth factor; CCND1, cyclin D1; MMP-1, matrix metalloproteinase-1.
